Possible Homo sapiens genes, matched automatically to the figure's text: FBN1, LAMC1, LAMB3, LGALS3BP, LAMB1, LAMB2, AGRN, ITGB1, IGFBP3, COL7A1, LAMC2, SMAD5, SMAD1, MYC, ELK1, MAX, SMAD4, SP1, HSPG2, CTSL, CTSV, LOXL2, ME2, PDK1, MTOR, CTNNB1, CCND1, ASCL2, FOS, STAT3, LTBP1, SDC4, EGFR, TGFBI, ACTG1, LDLR, THBS1, DAG1, FN1, VEGFA, LAMA5, GPC1, PCSK9, FZD7

Caption: Proposed mechanism by which hierarchical secretion of identified secretome proteins may lead to the progression from grade I and II to grade III breast cancer Proteins in bold belong to the overlapping protein cluster as shown in . Blue cell (grade I and II, Cluster 1) interactions: LAMB1-3, LAMC1, COL7A, and AGRN interactions with ITGB1 [,]. Downstream activation of JNK and ERK cascades through ITGB1 [,]. Parallel activation of the ERK cascade by EGF-EGFR interaction []. FBN1 interaction with VEGFR1 and downstream STAT2 activation []. BMP interaction with BMPR and subsequent activation of SMAD 1/5/8 []. Downstream effectors of JNK and ERK cascade []. Brown cell (grade III, cluster 2) interactions: HSPG2 and LOXL2 interaction with IGFB3 [,]. Laminin protein family interaction with MET and ITGB1 [,]. ACTG1 interaction with THBS1, LTBP1, fibronectin, and LOXL to drive SDC4 phosphorylation and subsequent WNT pathway activation [,,,,]. LDLR laminin interaction and internalization leads to PCSK9 activation and tumor microenvironment promotion []. VEGFA-VEGFR2 interaction promotes the ERK cascade activation []. IGFBP-3, fibrillin, and ERK cascade leads activation of TGF-beta [,]. Integrin-beta1-dependent activation of MET []. mTOR downstream effectors []. TGFβ genetic targets []. Wnt and b-catenin downstream genetic targets []. Image created with BioRender.com. Protein name abbreviations stated in .
Paper: Integrative, In Silico and Comparative Analysis of Breast Cancer Secretome Highlights Invasive-Ductal-Carcinoma-Grade Progression Biomarkers. Stavroula L. Kastora, et al. Cancers (Basel). 2022 Aug;14(16):3854. PMC9406168, F6
Pathway figure: Integrative, In Silico and Comparative Analysis of Breast Cancer Secretome Highlights Invasive-Ductal-Carcinoma-Grade Progression Biomarkers
